MyD88 complexed with the activated TLR4 receptor i (MyD88 complexed with the activated TLR4 receptor in human [plasma membrane])
Signalling relations curated in SPIKE. Organism: Homo sapiens.
Generated from Reactome MyD88_complexed_with_the_activated_TLR4_receptor_in_human__plasma_membrane_1

Complex with members: MYD88, TLR4:MD2 complex in human
Member of: IRAK4:MyD88:activated TLR4 receptor (complex)